NCS 382
Canis lupus familiaris, Comparative Toxicogenomics Database, MeSH C066471

Effects on cell and tissue processes:
- NCS 382 results in decreased import across plasma membrane, in Madin Darby Canine Kidney Cells (PMID 29031482)
- [NCS 382 results in decreased import across plasma membrane] which results in decreased uptake of 4-hydroxybutyric acid, in Madin Darby Canine Kidney Cells (PMID 29031482)
